Pathway figure: SiRNA pathway mediating post-transcriptional gene silencing
Paper: C16-siRNAs in Focus: Development of ALN-APP, a Promising RNAi-Based Therapeutic for Alzheimer’s Disease. Ricardo Titze-de-Almeida, et al. Pharmaceuticals (Basel). 2026 Jan;19(1). PMC12845417, F1
Candidate Homo sapiens genes, from OCR of the figure and alias matching: SCPEP1, DICER1, FBXW7, RBBP6, PRKRA, ZNF415, TARBP2, TARBP2P1, NCOA6, AGO1, AGO2

Caption: The siRNA pathway mediating post-transcriptional gene silencing. RNA interference (RNAi) is a highly conserved cellular pathway allowing targeted gene silencing at the post-transcriptional level. Synthetic siRNA duplexes consist of a guide (green) and a sense (red) strand. Once inside the cytoplasm, the duplex is recognized by a protein complex that includes the ribonuclease Dicer, the transactivation response RNA-binding protein (TRBP), and the protein activator of the interferon-induced protein kinase (PACT). This complex facilitates the removal and degradation of the sense strand, while the guide strand is retained and incorporated into the RNA-induced silencing complex (RISC). The mature RISC, which includes Argonaute 2 (AGO2) and the guide strand, is directed by the guide strand to bind complementary sequences on target messenger RNAs (mRNAs). Upon binding, AGO2 catalyzes the cleavage of the target mRNA, resulting in sequence-specific degradation and subsequent gene silencing. Abbreviations: AGO2, Argonaute 2 enzyme; mRNA, messenger RNA; PACT, protein activator of the interferon-induced protein kinase; RISC, RNA-induced silencing complex; RNAi, RNA interference; siRNA, small interfering RNA; TRBP, HIV-1 transactivation response (TAR) RNA-binding protein
